Unlocking Mangiferin: A Therapeutic Candidate Revolutionizing Liver Disease Therapy
Unlocking Mangiferin: A Therapeutic Candidate Revolutionizing Liver Disease Therapy. Jihang Xie, et al. Nutrients. 2025 Nov;17(21). PMC12608915, F3

Mangiferin biosynthesis and heterologous synthesis hypothetical pathway
